Compound: Ethylene carbonate
KEGG compound C20363
Also called: 1,3-Dioxolan-2-one

Properties:
Formula: C3H4O3
Exact mass: 88.0160
Mol weight: 88.06

Cross-references:
CAS: 96-49-1
PubChem: 163312101
ChEBI: 178725
